AP2M1: innate immunity interactions
Curated in InnateDB. Organism: Homo sapiens.

AP2M1 interacts with IFNAR1 (physical association). anti bait coimmunoprecipitation, kidney cell line, PMID 18056411; affinity chromatography technology, PMID 18474601; affinity chromatography technology, PMID 18056411
AP2M1 physically interacts with CTLA4 (physical interaction). two hybrid, PMID 16476059; two hybrid, PMID 9200449; pull down, PMID 9200449